Possible Homo sapiens genes, matched automatically to the figure's text: MYD88, TLR7, TLR8, TLR9, TLR2, TLR6, TLR5, MAL, IRAK4, IRAK2, IRAK1, TRAF6, TAB2, TAB3, TAB1, TLR4, TLR10, IL1B, TRAF3, TLR3, IRF7, TBK1

Caption: The signaling pathways for TLRs. Cell membrane receptors, TLR2/1, TLR2/6, TLR5 and TLR4, and endosomal membrane receptors, TLR7, TLR8 and TLR9 are activated by their ligands. Then they interact with MyD88 and recruit the IRAK complex and TRAF6 to activate TAK1. TAK1 not only activates IKK complex to induce NF-κB activation, but also activates MKK to induce AP1 activation, which result in the transcription of proinflammatory cytokines (IL-1β, IL-6, IL-8 and TNF-α). Activation of TLR7, TlR8 and TLR9 trigger the IRAK-TRAF6-TRAF3-IKKα-dependent activation of IRF7, leading to transcription of type I IFNs. TLR3 signals not only through TRIF-TRAF6-RIP1-TAK1-dependent activation of NF-κB and AP1 pathways, but also through TBK1 dependent activation of IRF3 pathway. TLR4 initially signals on cell membrane through MyD88-dependent pathway. Subsequently, receptor internalization into endosomes triggers TRIF-dependent pathway, but additionally requires TRAM. The ligand and signaling pathway of TLR10 remain unclear
Paper: Application and prospect of targeting innate immune sensors in the treatment of autoimmune diseases. Jun Liu, et al. Cell Biosci. 2022;12:68. PMC9134593, F1
Pathway figure: Application and prospect of targeting innate immune sensors in the treatment of autoimmune diseases
